Reaction catalysed:
- heme b + 2 H(+) = protoporphyrin IX + Fe(2+)
Rhea reactions: heme b + 2 H(+) = protoporphyrin IX + Fe(2+) (RHEA:22584)
Cofactors recorded on its proteins: heme b (14), [2Fe-2S] cluster (10)
Pathways recorded on its proteins:
- Porphyrin-containing compound metabolism; protoheme biosynthesis; protoheme from protoporphyrin-IX (343)

Swiss-Prot proteins (357 in 341 organisms):
- Acidobacterium capsulatum (strain ATCC 51196 / DSM 11244 / BCRC 80197 / JCM 7670 / NBRC 15755 / NCIMB 13165 / 161): hemH (C1F1C7)
- Acinetobacter baumannii (strain AB0057): hemH (B7I4A8)
- Acinetobacter baumannii (strain AB307-0294): hemH (B7H0X1)
- Acinetobacter baumannii (strain ACICU): hemH (B2I2R9)
- Acinetobacter baumannii (strain ATCC 17978 / DSM 105126 / CIP 53.77 / LMG 1025 / NCDC KC755 / 5377): hemH (A3M1P7)
- Acinetobacter baumannii (strain AYE): hemH (B0VEC9)
- Acinetobacter baumannii (strain SDF): hemH (B0VLE0)
- Acinetobacter baylyi (strain ATCC 33305 / BD413 / ADP1): hemH (Q6F7N0)
- Actinobacillus pleuropneumoniae serotype 3 (strain JL03): hemH (B0BTL7)
- Actinobacillus pleuropneumoniae serotype 5b (strain L20): hemH (A3N3M9)
- Actinobacillus pleuropneumoniae serotype 7 (strain AP76): hemH (B3H307)
- Aeromonas hydrophila subsp. hydrophila (strain ATCC 7966 / DSM 30187 / BCRC 13018 / CCUG 14551 / JCM 1027 / KCTC 2358 / NCIMB 9240 / NCTC 8049): hemH (A0KL51)
- Agrobacterium fabrum (strain C58 / ATCC 33970) (Agrobacterium tumefaciens (strain C58)): hemH (Q8U9F7)
- Alcanivorax borkumensis (strain ATCC 700651 / DSM 11573 / NCIMB 13689 / SK2): hemH (Q0VSV6)
- Aliivibrio fischeri (strain ATCC 700601 / ES114) (Vibrio fischeri): hemH (Q5E6Q7)
- Aliivibrio fischeri (strain MJ11) (Vibrio fischeri): hemH (B5FBZ6)
- Aliivibrio salmonicida (strain LFI1238) (Vibrio salmonicida (strain LFI1238)): hemH (B6EHK1)
- Aquifex aeolicus (strain VF5): hemH (O67083)
- Arabidopsis thaliana (Mouse-ear cress): FC1 (P42043), FC2 (O04921)
- Aromatoleum aromaticum (strain DSM 19018 / LMG 30748 / EbN1) (Azoarcus sp. (strain EbN1)): hemH (Q5P1H1)
- Azoarcus olearius: hemH (A1K8P4)
- Azotobacter vinelandii (strain DJ / ATCC BAA-1303): hemH (C1DEU1)
- Bacillus subtilis (strain 168): efeB (P39597)
- Bdellovibrio bacteriovorus (strain ATCC 15356 / DSM 50701 / NCIMB 9529 / HD100): hemH (Q6MHT3)
- Bordetella bronchiseptica (strain ATCC BAA-588 / NCTC 13252 / RB50) (Alcaligenes bronchisepticus): hemH (Q7WGI0)
- Bordetella parapertussis (strain 12822 / ATCC BAA-587 / NCTC 13253): hemH (Q7W515)
- Bordetella pertussis (strain Tohama I / ATCC BAA-589 / NCTC 13251): hemH (Q7VVX8)
- Bos taurus (Bovine): FECH (P22600)
- Bradyrhizobium diazoefficiens (strain JCM 10833 / BCRC 13528 / IAM 13628 / NBRC 14792 / USDA 110): hemH (P28602)
- Bradyrhizobium sp. (strain BTAi1 / ATCC BAA-1182): hemH (A5EBP8)
- Brucella abortus (strain 2308): hemH (Q2YIS9)
- Brucella abortus (strain S19): hemH (B2SCP3)
- Brucella abortus biovar 1 (strain 9-941): hemH (P0A3D8)
- Brucella anthropi (strain ATCC 49188 / DSM 6882 / CCUG 24695 / JCM 21032 / LMG 3331 / NBRC 15819 / NCTC 12168 / Alc 37) (Ochrobactrum anthropi): hemH (A6X6W2)
- Brucella canis (strain ATCC 23365 / NCTC 10854 / RM-666): hemH (A9MDJ3)
- Brucella melitensis biotype 1 (strain ATCC 23456 / CCUG 17765 / NCTC 10094 / 16M): hemH (P0A3D6)
- Brucella melitensis biotype 2 (strain ATCC 23457): hemH (C0RK28)
- Brucella ovis (strain ATCC 25840 / 63/290 / NCTC 10512): hemH (A5VTJ7)
- Brucella suis (strain ATCC 23445 / NCTC 10510): hemH (A9WXE2)
- Brucella suis biovar 1 (strain 1330): hemH (P0A3D7)
- Burkholderia ambifaria (strain ATCC BAA-244 / DSM 16087 / CCUG 44356 / LMG 19182 / AMMD) (Burkholderia cepacia (strain AMMD)): hemH (Q0BI24)
- Burkholderia ambifaria (strain MC40-6): hemH (B1YTJ5)
- Burkholderia cenocepacia (strain HI2424): hemH (A0K4S2)
- Burkholderia lata (strain ATCC 17760 / DSM 23089 / LMG 22485 / NCIMB 9086 / R18194 / 383): hemH (Q39JD2)
- Burkholderia mallei (strain ATCC 23344): hemH (Q62HD1)
- Burkholderia mallei (strain NCTC 10229): hemH (A2S570)
- Burkholderia mallei (strain NCTC 10247): hemH (A3MNA4)
- Burkholderia mallei (strain SAVP1): hemH (A1V0U1)
- Burkholderia orbicola (strain AU 1054): hemH (Q1BYX9)
- Burkholderia orbicola (strain MC0-3): hemH (B1JW14)
- Burkholderia pseudomallei (strain 1106a): hemH (A3NYY2)
- Burkholderia pseudomallei (strain 1710b): hemH (Q3JP06)
- Burkholderia pseudomallei (strain 668): hemH (A3ND73)
- Burkholderia pseudomallei (strain K96243): hemH (Q63R43)
- Burkholderia thailandensis (strain ATCC 700388 / DSM 13276 / CCUG 48851 / CIP 106301 / E264): hemH (Q2SYZ9)
- Burkholderia vietnamiensis (strain G4 / LMG 22486) (Burkholderia cepacia (strain R1808)): hemH (A4JBR6)
- Campylobacter concisus (strain 13826): hemH (A7ZE60)
- Campylobacter fetus subsp. fetus (strain 82-40): hemH (A0RNU4)
- Campylobacter jejuni (strain RM1221): hemH (Q5HVR0)
- Campylobacter jejuni subsp. doylei (strain ATCC BAA-1458 / RM4099 / 269.97): hemH (A7H4N6)
- Campylobacter jejuni subsp. jejuni serotype O:2 (strain ATCC 700819 / NCTC 11168): hemH (Q9PI08)
- Campylobacter jejuni subsp. jejuni serotype O:23/36 (strain 81-176): hemH (A1VYL5)
- Campylobacter jejuni subsp. jejuni serotype O:6 (strain 81116 / NCTC 11828): hemH (A8FKS9)
- Caulobacter vibrioides (strain ATCC 19089 / CIP 103742 / CB 15) (Caulobacter crescentus): hemH (P57777)
- Caulobacter vibrioides (strain NA1000 / CB15N) (Caulobacter crescentus): hemH (B8GW40)
- Chelativorans sp. (strain BNC1): hemH (Q11ES4)
- Chlamydia abortus (strain DSM 27085 / S26/3) (Chlamydophila abortus): hemH (Q5L6X6)
- Chlamydia caviae (strain ATCC VR-813 / DSM 19441 / 03DC25 / GPIC) (Chlamydophila caviae): hemH (Q824K8)
- Chlamydia felis (strain Fe/C-56) (Chlamydophila felis): hemH (Q252Z7)
- Chlamydia muridarum (strain MoPn / Nigg): hemH (Q9PJQ6)
- Chlamydia pneumoniae (Chlamydophila pneumoniae): hemH (Q9Z7V1)
- Chlamydia trachomatis serovar A (strain ATCC VR-571B / DSM 19440 / HAR-13): hemH (Q3KLL2)
- Chlamydia trachomatis serovar D (strain ATCC VR-885 / DSM 19411 / UW-3/Cx): hemH (O84492)
- Chlamydia trachomatis serovar L2 (strain ATCC VR-902B / DSM 19102 / 434/Bu): hemH (B0B858)
- Chlamydia trachomatis serovar L2b (strain UCH-1/proctitis): hemH (B0BCC3)
- Chromobacterium violaceum (strain ATCC 12472 / DSM 30191 / JCM 1249 / CCUG 213 / NBRC 12614 / NCIMB 9131 / NCTC 9757 / MK): hemH (Q7NV65)
- Citrifermentans bemidjiense (strain ATCC BAA-1014 / DSM 16622 / JCM 12645 / Bem) (Geobacter bemidjiensis): hemH (B5EJ44)
- Coxiella burnetii (strain CbuG_Q212) (Coxiella burnetii (strain Q212)): hemH (B6J386)
- Coxiella burnetii (strain CbuK_Q154) (Coxiella burnetii (strain Q154)): hemH (B6J5R6)
- Coxiella burnetii (strain Dugway 5J108-111): hemH (A9KGX9)
- Coxiella burnetii (strain RSA 493 / Nine Mile phase I): hemH (Q83FA4)
- Cronobacter sakazakii (strain ATCC BAA-894) (Enterobacter sakazakii): hemH (A7MNM8)
- Cucumis sativus (Cucumber): HEMH (P42044)
- Cupriavidus metallidurans (strain ATCC 43123 / DSM 2839 / NBRC 102507 / CH34) (Ralstonia metallidurans): hemH (Q1LPN9)
- Cupriavidus necator (strain ATCC 17699 / DSM 428 / KCTC 22496 / NCIMB 10442 / H16 / Stanier 337) (Ralstonia eutropha): hemH (Q0KCJ6)
- Cupriavidus pinatubonensis (strain JMP 134 / LMG 1197) (Cupriavidus necator (strain JMP 134)): hemH (Q473L7)
- Cupriavidus taiwanensis (strain DSM 17343 / BCRC 17206 / CCUG 44338 / CIP 107171 / LMG 19424 / R1) (Ralstonia taiwanensis (strain LMG 19424)): hemH (B3R447)
- Cyanothece sp. (strain PCC 7425 / ATCC 29141): hemH (B8HK77)
- Dechloromonas aromatica (strain RCB): hemH (Q47HJ6)
- Deinococcus radiodurans (strain ATCC 13939 / DSM 20539 / JCM 16871 / CCUG 27074 / LMG 4051 / NBRC 15346 / NCIMB 9279 / VKM B-1422 / R1): hemH (Q9RV98)
- Desulfotalea psychrophila (strain LSv54 / DSM 12343): hemH (Q6APB0)
- Dictyostelium discoideum (Social amoeba): hemH (Q54IA8)
- Drosophila melanogaster (Fruit fly): FeCh (Q9V9S8)
- Ectopseudomonas mendocina (strain ymp) (Pseudomonas mendocina): hemH (A4XR78)
- Edwardsiella ictaluri (strain 93-146): hemH (C5BD17)
- Enterobacter sp. (strain 638): hemH (A4W7F9)
- Erwinia tasmaniensis (strain DSM 17950 / CFBP 7177 / CIP 109463 / NCPPB 4357 / Et1/99): hemH (B2VHX1)
- Escherichia coli (strain 55989 / EAEC): hemH (B7L7A0)
- Escherichia coli (strain ATCC 8739 / DSM 1576 / NBRC 3972 / NCIMB 8545 / WDCM 00012 / Crooks): hemH (B1IZB9)
- Escherichia coli (strain K12 / DH10B): hemH (B1XFR2)
- Escherichia coli (strain K12 / MC4100 / BW2952): hemH (C4ZUS9)
- Escherichia coli (strain K12): efeB (P31545), hemH (P23871)
- Escherichia coli (strain SE11): hemH (B6I0C7)
- Escherichia coli (strain SMS-3-5 / SECEC): hemH (B1LJN3)
- Escherichia coli (strain UTI89 / UPEC): efeB (Q1RDJ8), hemH (Q1RF60)
- Escherichia coli O127:H6 (strain E2348/69 / EPEC): hemH (B7UKF5)
- Escherichia coli O139:H28 (strain E24377A / ETEC): hemH (A7ZIN5)
- Escherichia coli O157:H7: efeB (Q8XAS4), hemH (Q8XD39)
- Escherichia coli O157:H7 (strain EC4115 / EHEC): hemH (B5Z3Y6)
- Escherichia coli O17:K52:H18 (strain UMN026 / ExPEC): hemH (B7N928)
- Escherichia coli O1:K1 / APEC: efeB (A1A9S3), hemH (A1A8E1)
- Escherichia coli O45:K1 (strain S88 / ExPEC): hemH (B7MDZ7)
- Escherichia coli O6:H1 (strain CFT073 / ATCC 700928 / UPEC): efeB (Q8CW71), hemH (Q8FK83)
- Escherichia coli O6:K15:H31 (strain 536 / UPEC): efeB (Q0TJ48), hemH (Q0TKG6)
- Escherichia coli O7:K1 (strain IAI39 / ExPEC): hemH (B7NIF5)
- Escherichia coli O8 (strain IAI1): hemH (B7M3W7)
- Escherichia coli O81 (strain ED1a): hemH (B7MQJ0)
- Escherichia coli O9:H4 (strain HS): hemH (A7ZXD3)
- Escherichia fergusonii (strain ATCC 35469 / DSM 13698 / CCUG 18766 / IAM 14443 / JCM 21226 / LMG 7866 / NBRC 102419 / NCTC 12128 / CDC 0568-73): hemH (B7LV14)
- Francisella tularensis subsp. holarctica (strain FTNF002-00 / FTA): hemH (A7NBJ3)
- Francisella tularensis subsp. holarctica (strain LVS): hemH (Q2A406)
- Francisella tularensis subsp. holarctica (strain OSU18): hemH (Q0BME1)
- Francisella tularensis subsp. mediasiatica (strain FSC147): hemH (B2SDE2)
- Francisella tularensis subsp. novicida (strain ATCC 15482 / CCUG 33449 / U112): hemH (A0Q6Z1)
- Francisella tularensis subsp. tularensis (strain FSC 198): hemH (Q14H85)
- Francisella tularensis subsp. tularensis (strain SCHU S4 / Schu 4): hemH (Q5NFT3)
- Francisella tularensis subsp. tularensis (strain WY96-3418): hemH (A4IYH5)
- Gallus gallus (Chicken): FECH (O42479)
- Geobacter metallireducens (strain ATCC 53774 / DSM 7210 / GS-15): hemH (Q39ZQ5)
- Geobacter sp. (strain M21): hemH (C6E7U2)
- Geobacter sulfurreducens (strain ATCC 51573 / DSM 12127 / PCA): hemH (Q747F5)
- Geotalea daltonii (strain DSM 22248 / JCM 15807 / FRC-32) (Geobacter daltonii): hemH (B9M326)
- Geotalea uraniireducens (strain Rf4) (Geobacter uraniireducens): hemH (A5GDG7)
- Gillisella ampelina (strain ATCC BAA-846 / DSM 112012 / S4) (Agrobacterium vitis): hemH (B9JS40)
- Gloeobacter violaceus (strain ATCC 29082 / PCC 7421): hemH (Q7NMC7)
- Gloeothece citriformis (strain PCC 7424) (Cyanothece sp. (strain PCC 7424)): hemH (B7KGB9)
- Gluconobacter oxydans (strain 621H) (Gluconobacter suboxydans): hemH (Q5FSJ9)
- Haemophilus influenzae (strain 86-028NP): hemH (Q4QLD6)
- Haemophilus influenzae (strain ATCC 51907 / DSM 11121 / KW20 / Rd): hemH (P43868)
- Haemophilus influenzae (strain PittEE): hemH (A5UCU6)
- Hamiltonella defensa subsp. Acyrthosiphon pisum (strain 5AT): hemH (C4K332)
- Helicobacter acinonychis (strain Sheeba): hemH (Q17YG0)
- Helicobacter hepaticus (strain ATCC 51449 / 3B1): hemH (Q7VHH1)
- Helicobacter pylori (strain ATCC 700392 / 26695) (Campylobacter pylori): hemH (P56107)
- Helicobacter pylori (strain DSM 105292 / G27): hemH (B5Z875)
- Helicobacter pylori (strain HPAG1): hemH (Q1CSI9)
- Helicobacter pylori (strain J99 / ATCC 700824) (Campylobacter pylori J99): hemH (Q9ZKD4)
- Helicobacter pylori (strain P12): hemH (B6JMR9)
- Helicobacter pylori (strain Shi470): hemH (B2UUI4)
- Herminiimonas arsenicoxydans: hemH (A4G8D5)
- Herpetosiphon aurantiacus (strain ATCC 23779 / DSM 785 / 114-95): hemH (A9B546)
- Homo sapiens (Human): FECH (P22830)
- Hordeum vulgare (Barley): HEMH (P42045)
- Hydrogenovibrio crunogenus (strain DSM 25203 / XCL-2) (Thiomicrospira crunogena): hemH (Q31EG9)
- Hyphomonas neptunium (strain ATCC 15444): hemH (Q0BWA5)
- Idiomarina loihiensis (strain ATCC BAA-735 / DSM 15497 / L2-TR): hemH (Q5QVZ8)
- Janthinobacterium sp. (strain Marseille) (Minibacterium massiliensis): hemH (A6T228)
- Klebsiella variicola (strain 342) (Klebsiella pneumoniae): hemH (B5Y0N2)
- Legionella pneumophila (strain Corby): hemH (A5IHG9)
- Legionella pneumophila (strain Lens): hemH (Q5WZB4)
- Legionella pneumophila (strain Paris): hemH (Q5X7W3)
- Legionella pneumophila subsp. pneumophila (strain Philadelphia 1 / ATCC 33152 / DSM 7513): hemH (Q5ZYE7)
- Leptospira biflexa: hemH (Q8GCV0)
- Leptospira biflexa serovar Patoc (strain Patoc 1 / ATCC 23582 / Paris): hemH (B0SNJ9)
- Leptospira biflexa serovar Patoc (strain Patoc 1 / Ames): hemH (B0SF60)
- Leptospira borgpetersenii serovar Hardjo-bovis (strain JB197): hemH (Q04NU7)
- Leptospira borgpetersenii serovar Hardjo-bovis (strain L550): hemH (Q04X34)
- Mannheimia succiniciproducens (strain KCTC 0769BP / MBEL55E): hemH (Q65SV7)
- Marinobacter nauticus (strain ATCC 700491 / DSM 11845 / VT8) (Marinobacter aquaeolei): hemH (A1U0R2)
- Marinomonas sp. (strain MWYL1): hemH (A6VXF8)
- Mesorhizobium japonicum (strain LMG 29417 / CECT 9101 / MAFF 303099) (Mesorhizobium loti (strain MAFF 303099)): hemH (Q98H61)
- Methylibium petroleiphilum (strain ATCC BAA-1232 / LMG 22953 / PM1): hemH (A2SIR1)
- Methylobacillus flagellatus (strain ATCC 51484 / DSM 6875 / VKM B-1610 / KT): hemH (Q1H397)
- Methylocella silvestris (strain DSM 15510 / CIP 108128 / LMG 27833 / NCIMB 13906 / BL2): hemH (B8EJ84)
- Methylococcus capsulatus (strain ATCC 33009 / NCIMB 11132 / Bath): hemH (Q607T4)
- Microcystis aeruginosa (strain NIES-843 / IAM M-2473): hemH (B0JRN7)
- Mus musculus (Mouse): Fech (P22315)
- Neisseria gonorrhoeae (strain ATCC 700825 / FA 1090): hemH (Q5F9U6)
- Neisseria meningitidis serogroup A / serotype 4A (strain DSM 15465 / Z2491): hemH (Q9JVA5)
- Neisseria meningitidis serogroup B (strain ATCC BAA-335 / MC58): hemH (Q9K097)
- Neisseria meningitidis serogroup C / serotype 2a (strain ATCC 700532 / DSM 15464 / FAM18): hemH (A1KSY0)
- Nitratiruptor sp. (strain SB155-2): hemH (A6Q2Y9)
- Nitrobacter hamburgensis (strain DSM 10229 / NCIMB 13809 / X14): hemH (Q1QI02)
- Nitrosococcus oceani (strain ATCC 19707 / BCRC 17464 / JCM 30415 / NCIMB 11848 / C-107): hemH (Q3JAW7)
- Nitrosomonas europaea (strain ATCC 19718 / CIP 103999 / KCTC 2705 / NBRC 14298): hemH (Q82UK8)
- Nostoc punctiforme (strain ATCC 29133 / PCC 73102): hemH (B2J9P0)
- Nostoc sp. (strain PCC 7120 / SAG 25.82 / UTEX 2576): hemH (Q8YQR8)
- Opitutus terrae (strain DSM 11246 / JCM 15787 / PB90-1): hemH (B1ZSW3)
- Oryza sativa subsp. indica (Rice): HEMH (A2Y3Q5)
- Oryza sativa subsp. japonica (Rice): Os09g0297000 (Q69TB1), Os05g0361200 (Q0DIV0)
- Pan troglodytes (Chimpanzee): FECH (Q3YA36)
- Paraburkholderia phymatum (strain DSM 17167 / CIP 108236 / LMG 21445 / STM815) (Burkholderia phymatum): hemH (B2JGE7)
- Paraburkholderia phytofirmans (strain DSM 17436 / LMG 22146 / PsJN) (Burkholderia phytofirmans): hemH (B2SXB8)
- Paraburkholderia xenovorans (strain LB400): hemH (Q145F5)
- Parasynechococcus marenigrum (strain WH8102): hemH (Q7U5G0)
- Pasteurella multocida (strain Pm70): hemH (P57874)
- Pectobacterium atrosepticum (strain SCRI 1043 / ATCC BAA-672) (Erwinia carotovora subsp. atroseptica): hemH (Q6D7Z4)
- Pelagibacter ubique (strain HTCC1062): hemH (Q4FNS1)
- Pelobacter propionicus (strain DSM 2379 / NBRC 103807 / OttBd1): hemH (A1ASJ7)
- Phenylobacterium zucineum (strain HLK1): hemH (B4RD10)
- Photobacterium profundum (strain SS9): hemH (Q6LTE0)
- Photorhabdus laumondii subsp. laumondii (strain DSM 15139 / CIP 105565 / TT01) (Photorhabdus luminescens subsp. laumondii): hemH (Q7N0P6)
- Picosynechococcus sp. (strain ATCC 27264 / PCC 7002 / PR-6) (Agmenellum quadruplicatum): hemH (B1XL79)
- Polaromonas sp. (strain JS666 / ATCC BAA-500): hemH (Q12BZ9)
- Porphyromonas gingivalis (strain ATCC 33277 / DSM 20709 / CIP 103683 / JCM 12257 / NCTC 11834 / 2561): hemH (B2RHB4)
- Porphyromonas gingivalis (strain ATCC BAA-308 / W83): hemH (Q7MXP4)
- Prochlorococcus marinus (strain AS9601): hemH (A2BQ06)
- Prochlorococcus marinus (strain MIT 9211): hemH (A9BEE9)
- Prochlorococcus marinus (strain MIT 9215): hemH (A8G3P0)
- Prochlorococcus marinus (strain MIT 9301): hemH (A3PBP9)
- Prochlorococcus marinus (strain MIT 9303): hemH (A2C7Q7)
- Prochlorococcus marinus (strain MIT 9312): hemH (Q31C09)
- Prochlorococcus marinus (strain MIT 9313): hemH (Q7V6C6)
- Prochlorococcus marinus (strain MIT 9515): hemH (A2BVI7)
- Prochlorococcus marinus (strain NATL1A): hemH (A2C0Y4)
- Prochlorococcus marinus (strain NATL2A): hemH (Q46GQ1)
- Prochlorococcus marinus (strain SARG / CCMP1375 / SS120): hemH (Q7VD58)
- Prochlorococcus marinus subsp. pastoris (strain CCMP1986 / NIES-2087 / MED4): hemH (Q7V2F5)
- Proteus mirabilis (strain HI4320): hemH (B4F1Q1)
- Protochlamydia amoebophila (strain UWE25): hemH (Q6MAW8)
- Pseudoalteromonas atlantica (strain T6c / ATCC BAA-1087): hemH (Q15NQ1)
- Pseudomonas aeruginosa (strain ATCC 15692 / DSM 22644 / CIP 104116 / JCM 14847 / LMG 12228 / 1C / PRS 101 / PAO1): hemH (Q9HVD7)
- Pseudomonas aeruginosa (strain LESB58): hemH (B7V0K1)
- Pseudomonas aeruginosa (strain UCBPP-PA14): hemH (Q02G19)
- Pseudomonas entomophila (strain DSM 28517 / CCUG 61470 / CECT 7985 / L48): hemH (Q1IEW1)
- Pseudomonas fluorescens (strain ATCC BAA-477 / NRRL B-23932 / Pf-5): hemH (Q4K6B3)
- Pseudomonas fluorescens (strain Pf0-1): hemH (Q3K6Y7)
- Pseudomonas fluorescens (strain SBW25): hemH (C3KDN7)
- Pseudomonas fluorescens biotype C: hemH (P57778)
- Pseudomonas paraeruginosa (strain DSM 24068 / PA7) (Pseudomonas aeruginosa (strain PA7)): hemH (A6VC51)
- Pseudomonas putida (strain ATCC 47054 / DSM 6125 / CFBP 8728 / NCIMB 11950 / KT2440): hemH (Q88PV4)
- Pseudomonas putida (strain ATCC 700007 / DSM 6899 / JCM 31910 / BCRC 17059 / LMG 24140 / F1): hemH (A5VYH6)
- Pseudomonas putida (strain GB-1): hemH (B0KNF5)
- Pseudomonas putida (strain W619): hemH (B1JER5)
- Pseudomonas savastanoi pv. phaseolicola (strain 1448A / Race 6) (Pseudomonas syringae pv. phaseolicola (strain 1448A / Race 6)): hemH (Q48MT5)
- Pseudomonas syringae pv. syringae (strain B728a): hemH (Q4ZXU9)
- Pseudomonas syringae pv. tomato (strain ATCC BAA-871 / DC3000): hemH (Q888A2)
- Psychrobacter arcticus (strain DSM 17307 / VKM B-2377 / 273-4): hemH (Q4FUR3)
- Psychrobacter cryohalolentis (strain ATCC BAA-1226 / DSM 17306 / VKM B-2378 / K5): hemH (Q1QDQ5)
- Psychrobacter sp. (strain PRwf-1): hemH (A5WH56)
- Ralstonia nicotianae (strain ATCC BAA-1114 / GMI1000) (Ralstonia solanacearum): hemH (Q8XW32)
- Ralstonia pickettii (strain 12J): hemH (B2UBQ0)
- Rhizobium etli (strain ATCC 51251 / DSM 11541 / JCM 21823 / NBRC 15573 / CFN 42): hemH (Q2K4C4)
- Rhizobium etli (strain CIAT 652): hemH (B3PZU8)
- Rhizobium johnstonii (strain DSM 114642 / LMG 32736 / 3841) (Rhizobium leguminosarum bv. viciae): hemH (Q1MBW8)
- Rhizobium leguminosarum bv. trifolii (strain WSM2304): hemH (B5ZPG3)
- Rhizobium meliloti (strain 1021) (Ensifer meliloti) (Sinorhizobium meliloti): hemH (Q92M52)
- Rhodobacter capsulatus (Rhodopseudomonas capsulata): hemH (Q59735)
- Rhodopirellula baltica (strain DSM 10527 / NCIMB 13988 / SH1): hemH (Q7UFZ7)
- Rhodopseudomonas palustris (strain ATCC BAA-98 / CGA009): hemH (Q6NBF3)
- Rhodopseudomonas palustris (strain BisA53): hemH (Q07H58)
- Rhodopseudomonas palustris (strain BisB5): hemH (Q13CU0)
- Rhodopseudomonas palustris (strain HaA2): hemH (Q2IRD5)
- Rhodopseudomonas palustris (strain TIE-1): hemH (B3QF66)
- Rickettsia bellii (strain OSU 85-389): hemH (A8GYD7)
- Rickettsia bellii (strain RML369-C): hemH (Q1RGK5)
- Rickettsia canadensis (strain McKiel): hemH (A8F0B2)
- Rickettsia conorii (strain ATCC VR-613 / Malish 7): hemH (Q92FV4)
- Rickettsia felis (strain ATCC VR-1525 / URRWXCal2) (Rickettsia azadi): hemH (Q4UJN9)
- Rickettsia prowazekii (strain Madrid E): hemH (Q9ZC84)
- Rickettsia typhi (strain ATCC VR-144 / Wilmington): hemH (Q68VM9)
- Rippkaea orientalis (strain PCC 8801 / RF-1) (Cyanothece sp. (strain PCC 8801)): hemH (B7K399)
- Saccharomyces cerevisiae (strain ATCC 204508 / S288c) (Baker's yeast): HEM15 (P16622)
- Salmonella agona (strain SL483): hemH (B5EXN2)
- Salmonella arizonae (strain ATCC BAA-731 / CDC346-86 / RSK2980): hemH (A9MLY4)
- Salmonella choleraesuis (strain SC-B67): hemH (Q57S74)
- Salmonella dublin (strain CT_02021853): hemH (B5FLJ9)
- Salmonella enteritidis PT4 (strain P125109): hemH (B5QU78)
- Salmonella gallinarum (strain 287/91 / NCTC 13346): hemH (B5R613)
- Salmonella heidelberg (strain SL476): hemH (B4T9I3)
- Salmonella newport (strain SL254): hemH (B4SWY3)
- Salmonella paratyphi A (strain AKU_12601): hemH (B5BD43)
- Salmonella paratyphi A (strain ATCC 9150 / SARB42): hemH (Q5PFJ1)
- Salmonella paratyphi B (strain ATCC BAA-1250 / SPB7): hemH (A9MW82)
- Salmonella paratyphi C (strain RKS4594): hemH (C0PVE1)
- Salmonella schwarzengrund (strain CVM19633): hemH (B4TMG7)
- Salmonella typhi: hemH (Q8Z8T2)
- Salmonella typhimurium (strain LT2 / SGSC1412 / ATCC 700720): hemH (P37408)
- Schizosaccharomyces pombe (strain 972 / ATCC 24843) (Fission yeast): hem15 (O59786)
- Serratia proteamaculans (strain 568): hemH (A8GAV7)
- Shewanella denitrificans (strain OS217 / ATCC BAA-1090 / DSM 15013): hemH (Q12KR9)
- Shewanella oneidensis (strain ATCC 700550 / JCM 31522 / CIP 106686 / LMG 19005 / NCIMB 14063 / MR-1): hemH1 (Q8EFF4), hemH2 (Q8EBZ7)
- Shigella boydii serotype 18 (strain CDC 3083-94 / BS512): hemH (B2U4S8)
- Shigella boydii serotype 4 (strain Sb227): efeB (Q31Z86), hemH (Q325C1)
- Shigella dysenteriae serotype 1 (strain Sd197): hemH (Q32J55)
- Shigella flexneri: efeB (Q83LK4), hemH (Q83SE5)
- Shigella flexneri serotype 5b (strain 8401): efeB (Q0T616), hemH (Q0T7B0)
- Shigella sonnei (strain Ss046): efeB (Q3Z396), hemH (Q3Z4S4)
- Sodalis glossinidius (strain morsitans): hemH (Q2NV56)
- Stenotrophomonas maltophilia (strain R551-3): hemH (B4SNS0)
- Stutzerimonas stutzeri (strain A1501) (Pseudomonas stutzeri): hemH (A4VKZ1)
- Sulfurihydrogenibium sp. (strain YO3AOP1): hemH (B2V955)
- Sulfurimonas denitrificans (strain ATCC 33889 / DSM 1251) (Thiomicrospira denitrificans (strain ATCC 33889 / DSM 1251)): hemH (Q30S35)
- Synechococcus elongatus (strain ATCC 33912 / PCC 7942 / FACHB-805) (Anacystis nidulans R2): hemH (Q31S00)
- Synechococcus sp. (strain ATCC 27144 / PCC 6301 / SAUG 1402/1) (Anacystis nidulans): hemH (Q5N2B2)
- Synechococcus sp. (strain CC9311): hemH (Q0I8L9)
- Synechococcus sp. (strain CC9605): hemH (Q3ALP2)
- Synechococcus sp. (strain JA-2-3B'a(2-13)) (Cyanobacteria bacterium Yellowstone B-Prime): hemH (Q2JHZ4)
- Synechococcus sp. (strain JA-3-3Ab) (Cyanobacteria bacterium Yellowstone A-Prime): hemH (Q2JVK5)
- Synechococcus sp. (strain RCC307): hemH (A5GS98)
- Synechococcus sp. (strain WH7803): hemH (A5GJF5)
- Synechocystis sp. (strain ATCC 27184 / PCC 6803 / Kazusa): hemH (P54225)
- Teredinibacter turnerae (strain ATCC 39867 / T7901): hemH (C5BIF4)
- Thermoplasma acidophilum (strain ATCC 25905 / DSM 1728 / JCM 9062 / NBRC 15155 / AMRC-C165): hemH (Q9HLB8)
- Thermoplasma volcanium (strain ATCC 51530 / DSM 4299 / JCM 9571 / NBRC 15438 / GSS1): hemH (Q978U9)
- Thermosynechococcus vestitus (strain NIES-2133 / IAM M-273 / BP-1): hemH (Q8DGU6)
- Thermus thermophilus (strain ATCC BAA-163 / DSM 7039 / HB27): hemH (Q72L32)
- Thioalkalivibrio sulfidiphilus (strain HL-EbGR7): hemH (B8GU82)
- Thiobacillus denitrificans (strain ATCC 25259 / T1): hemH (Q3SHA3)
- Trichodesmium erythraeum (strain IMS101): hemH (Q10WR6)
- Trichormus variabilis (strain ATCC 29413 / PCC 7937) (Anabaena variabilis): hemH (Q3MCT9)
- Vibrio atlanticus (strain LGP32) (Vibrio splendidus (strain Mel32)): hemH (B7VII4)
- Vibrio cholerae serotype O1 (strain ATCC 39315 / El Tor Inaba N16961): hemH (Q9KTB6)
- Vibrio parahaemolyticus serotype O3:K6 (strain RIMD 2210633): hemH (Q87RH3)
- Vibrio vulnificus (strain CMCP6): hemH (Q8DFM2)
- Vibrio vulnificus (strain YJ016): hemH (Q7MMR4)
- Wigglesworthia glossinidia brevipalpis: hemH (Q8D226)
- Wolbachia pipientis subsp. Culex pipiens (strain wPip): hemH (B3CLU1)
- Wolbachia pipientis wMel: hemH (Q73FY6)
- Wolbachia sp. subsp. Brugia malayi (strain TRS): hemH (Q5GRR7)
- Wolbachia sp. subsp. Drosophila simulans (strain wRi): hemH (C0R4L0)
- Wolinella succinogenes (strain ATCC 29543 / DSM 1740 / CCUG 13145 / JCM 31913 / LMG 7466 / NCTC 11488 / FDC 602W) (Vibrio succinogenes): hemH (Q7M7P9)
- Xanthomonas campestris pv. campestris (strain ATCC 33913 / DSM 3586 / NCPPB 528 / LMG 568 / P 25): hemH (Q8P3H6)
- Xanthomonas citri pv. citri (strain 306): hemH (Q8PEX0)
- Xenopus laevis (African clawed frog): fech (O57478)
- Xylella fastidiosa (strain 9a5c): hemH (Q9PFU1)
- Xylella fastidiosa (strain M12): hemH (B0U456)
- Xylella fastidiosa (strain M23): hemH (B2I7H7)
- Xylella fastidiosa (strain Temecula1 / ATCC 700964): hemH (Q87B82)
- Yersinia enterocolitica: hemH (P43413)
- Yersinia enterocolitica serotype O:8 / biotype 1B (strain NCTC 13174 / 8081): hemH (A1JNA4)
- Yersinia pestis: efeB (Q7CI09), hemH (Q8ZC98)
- Yersinia pestis (strain Pestoides F): hemH (A4TPA3)
- Yersinia pestis bv. Antiqua (strain Angola): hemH (A9R0Q8)
- Yersinia pestis bv. Antiqua (strain Antiqua): hemH (Q1C4Q0)
- Yersinia pestis bv. Antiqua (strain Nepal516): efeB (Q1CHD5), hemH (Q1CL26)
- Yersinia pseudotuberculosis serotype I (strain IP32953): efeB (Q66BP4), hemH (Q05338)
- Yersinia pseudotuberculosis serotype IB (strain PB1/+): hemH (B2K6Z7)
- Yersinia pseudotuberculosis serotype O:1b (strain IP 31758): hemH (A7FL85)
- Yersinia pseudotuberculosis serotype O:3 (strain YPIII): hemH (B1JHN0)
- Zymomonas mobilis subsp. mobilis (strain ATCC 31821 / ZM4 / CP4): hemH (P57779)

This is EC 4.98.1.1, protoporphyrin ferrochelatase.
Other names: ferrochelatase; ferro-protoporphyrin chelatase; heme synthase; iron chelatase; protoheme ferro-lyase
Class: Lyases (EC 4.-.-.-) > ATP-independent chelatases (EC 4.98.-.-) > Forming coordination complexes (EC 4.98.1.-)
Comments:
- The enzyme catalyzes the terminal step in the heme biosynthesis pathways of eukaryotes and Gram-negative bacteria.
- The reaction is catalyzed only in the reverse direction.
- Formerly EC 4.99.1.1.
